3-oxosphinganine + eicosanoyl-CoA = N-eicosanoyl-3-oxosphinganine + CoA + H(+)
Rhea reaction RHEA:70391

Left side:
- 3-oxosphinganine [3-dehydrosphinganinium(1+)]: CHEBI:58299; formula C18H38NO2, charge 1; SMILES CCCCCCCCCCCCCCCC(=O)[C@@H]([NH3+])CO
- eicosanoyl-CoA [icosanoyl-CoA(4−)]: CHEBI:57380; formula C41H70N7O17P3S, charge -4; SMILES CCCCCCCCCCCCCCCCCCCC(=O)SCCNC(=O)CCNC(=O)[C@H](O)C(C)(C)COP(=O)([O-])OP(=O)([O-])OC[C@H]1O[C@@H](n2cnc3c(N)ncnc32)[C@H](O)[C@@H]1OP(=O)([O-])[O-]
Right side:
- N-eicosanoyl-3-oxosphinganine [N-icosanoyl-3-ketodihydrosphingosine]: CHEBI:189541; formula C38H75NO3, charge 0; SMILES CCCCCCCCCCCCCCCCCCCC(=O)N[C@@H](CO)C(=O)CCCCCCCCCCCCCCC
- CoA [coenzyme A(4−)]: CHEBI:57287; formula C21H32N7O16P3S, charge -4; SMILES CC(C)(COP(=O)([O-])OP(=O)([O-])OC[C@H]1O[C@@H](n2cnc3c(N)ncnc32)[C@H](O)[C@@H]1OP(=O)([O-])[O-])[C@@H](O)C(=O)NCCC(=O)NCCS
- H(+) [hydron]: CHEBI:15378; formula H, charge 1; SMILES [H+]
Reaction SMILES (left to right): CCCCCCCCCCCCCCCC(=O)[C@@H]([NH3+])CO.CCCCCCCCCCCCCCCCCCCC(=O)SCCNC(=O)CCNC(=O)[C@H](O)C(C)(C)COP(=O)([O-])OP(=O)([O-])OC[C@H]1O[C@@H](N2C=NC3=C2N=CN=C3N)[C@H](O)[C@@H]1OP(=O)([O-])[O-]>>CCCCCCCCCCCCCCCCCCCC(=O)N[C@@H](CO)C(=O)CCCCCCCCCCCCCCC.CC(C)(COP(=O)([O-])OP(=O)([O-])OC[C@H]1O[C@@H](N2C=NC3=C2N=CN=C3N)[C@H](O)[C@@H]1OP(=O)([O-])[O-])[C@@H](O)C(=O)NCCC(=O)NCCS.[H+]
Status: approved, chemically balanced.
Specific form of: 3-oxosphinganine + a fatty acyl-CoA = N-acyl-3-oxosphinganine + CoA + H(+) (RHEA:70359)

Enzymes curated in Swiss-Prot (1 proteins, 1 organisms):
- Caulobacter vibrioides (strain NA1000 / CB15N) (Caulobacter crescentus): bcerS, Bacterial ceramide synthase (A0A0H3C8X0; physiological direction left-to-right; experimental; PMID:34969973)

Literature: PMID:34969973
